Possible Homo sapiens genes, matched automatically to the figure's text: NELFCD, VTCN1, CD8A, CD8B, TFF1

Caption: (A) Several strategies are being pursued to target B7x in human cancers, and have demonstrated efficacy in pre-clinical murine models. Blocking the interaction of B7x with its receptor on immune cells with anti-B7x monoclonal antibodies eliminates this mechanism of immune escape. Further, anti-B7x antibodies can be used to target B7x-expressing tumor cells for cytotoxic or immune-mediated killing. Anti-B7x antibodies can mediate antibody-dependent cellular cytotoxicity through Fc-dependent killing. Further, anti-B7x/anti-CD3 bispecific antibodies crosslink B7x to the T cell receptor on T cells, allowing effector T cells to kill target tumor cells. Anti-B7x antibodies can be crosslinked with toxins such as MMAE to kill tumor cells. B7x-expressing tumor cells can also be targeted by cellular therapies such as chimeric antigen receptor CAR-T cells, where T cells are engineered to target B7x on tumor cells, and thus mediate immune killing. (B) Two strategies have been used to activate the B7x pathway for the treatment of autoimmune disease such as Type 1 Diabetes. The B7x-Ig fusion protein of the extracellular region of B7x and the immunoglobulin-Fc domain can be administered systemically, which binds to the B7x-receptor on T cells and thereby induces systemic immunosuppression. B7x-Ig inhibits the effector functions of effector CD4 (Th1, Th17 cells) and CD8 T cells, and promotes immunosuppressive Tregs. Alternatively, the B7x gene can be genetically overexpressed in a target tissue. For example, a B7x-overexpression vector is transduced into pancreatic islet cells, upon which they are transplanted into the host organism. The renal capsule is a clinically relevant site to engraft the islet cells. B7x-overexpression in these cells suppresses autoreactive T cells, promotes Tregs, and thereby prolongs survival of the islet allografts.
Paper: The B7x Immune Checkpoint Pathway: From Discovery to Clinical Trial. Peter John, et al. Trends Pharmacol Sci. ;40(11):883-896. PMC6907741, F4
Pathway figure: Therapeutics Targeting the B7x Pathway
